Reaction: Phosphatidylinositol(16:1(9Z)/16:0) (MNXM1093613) + ATP (MNXM3) = 1-Phosphatidyl-1D-myo-inositol 3-phosphate(16:1(9Z)/16:0) (MNXM1093633) + ADP (MNXM40333)
Not balanced or not checked.
Compounds:
- Phosphatidylinositol(16:1(9Z)/16:0) (MNXM1093613; biggM:pail1619Z160)
- ATP (MNXM3; chebi:30616), C10H12N5O13P3, charge -4, SMILES NC1=NC=NC2=C1N=CN2[C@@H]1O[C@H](COP(=O)([O-])OP(=O)([O-])OP(=O)([O-])[O-])[C@@H](O)[C@H]1O
- 1-Phosphatidyl-1D-myo-inositol 3-phosphate(16:1(9Z)/16:0) (MNXM1093633; biggM:pail3p1619Z160)
- ADP (MNXM40333; chebi:456216), C10H12N5O10P2, charge -3, SMILES NC1=NC=NC2=C1N=CN2[C@@H]1O[C@H](COP(=O)([O-])OP(=O)([O-])[O-])[C@@H](O)[C@H]1O

The same reaction in each source database:
- BiGG: ADP C10H12N5O10P2 + H+ + 1-Phosphatidyl-1D-myo-inositol 3-phosphate(16:1(9Z)/16:0) = ATP C10H12N5O13P3 + Phosphatidylinositol(16:1(9Z)/16:0)

Names: Phosphatidylinositol 3-kinase (16:1(9Z)/16:0)

Source identifiers: BiGG PIP3K_HDE_PALM_c
MetaNetX MNXR160760
